One subsystem of OptFlux repository model iCyp752, a genome-scale metabolic model of an organism that the file does not name: 1 reaction and 1 gene.
The model file names no subsystems; reactions are grouped by the subsystem or pathway that their identifiers have in BiGG, VMH, KEGG or MetaCyc, so a group may be only a fragment of its pathway.

reaction | equation | compartment | EC | gene rule | PMID
D-Glucose-6-phosphate:NADP+ 1-oxoreductase | NADP + D-glucose-6-phosphate ⇌ H+ + NADPH + 6-phospho-D-glucono-1-5-lactone | cytosol | 1.1.1.49 | PCC8801_3806 | -

Subsystem: pentose phosphate pathway (oxidative branch) I